NW 1029
Rattus norvegicus, Comparative Toxicogenomics Database, MeSH C475054

Interactions in context:
- NW 1029 inhibits the reaction [decamethrin results in increased activity of SCN10A protein] (PMID 16325806)
